# N-(4-Aminobutylidene)-[eIF5A-precursor]-lysine
KEGG compound C15854
Also called: N-(4-Aminobutylidene)-[enzyme]-lysine

[Properties]
- Formula: C11H20N4O2R2

[Reactions]
- N-(4-Aminobutylidene)-[eIF5A-precursor]-lysine + NADH + H+ <=> [eIF5A-precursor]-deoxyhypusine + NAD+ (R07478, EC 2.5.1.46)
- Dehydrospermidine + [eIF5A-precursor]-lysine <=> N-(4-Aminobutylidene)-[eIF5A-precursor]-lysine + 1,3-Diaminopropane (R07479, EC 2.5.1.46)
- N-(4-Aminobutylidene)-[eIF5A-precursor]-lysine + [eIF5A-precursor]-lysine <=> N-(4-Aminobutylidene)-[eIF5A-precursor]-lysine + [eIF5A-precursor]-lysine (R07480, EC 2.5.1.46)

[Cross-references]
- PubChem: 47205174
